Organism: Acinetobacter baylyi (strain ATCC 33305 / BD413 / ADP1)

Sub-pathway: (S)-ureidoglycolate from allantoate (aminidohydrolase route)
Step 1 of 1: Probable allantoicase, gene alc (ACIAD3541), UniProt Q6F6Y1, EC 3.5.3.4
  allantoate + H2O = (S)-ureidoglycolate + urea [RHEA:11016]
  Evidence for the pathway: by sequence model

Pathway: (S)-allantoin degradation (nitrogen metabolism) in Acinetobacter baylyi (strain ATCC 33305 / BD413 / ADP1).
